# BCL2
Type: protein
Organism: Homo sapiens
Identifier: P10415
Protein name: Apoptosis regulator Bcl-2

Curated causal relations that act on it:
- A5/b1 integrin (complex: ITGB1, ITGA5) up-regulates the quantity of BCL2 (indirect).
  Evidence (PMID 15721307): Previous reports indicated that the prosurvival signal mediated through α5β1-fibronectin interactions was due to increased Bcl-2 levels
- BAG1 (BAG family molecular chaperone regulator 1) up-regulates the activity of BCL2 by binding.
  Evidence (PMID 7834747; Homo sapiens, JURKAT cell): Cloning and functional analysis of BAG-1: A novel Bcl-2-binding protein with anti-cell death activity 
- SOD1 (Superoxide dismutase [Cu-Zn]) up-regulates the activity of BCL2 by binding.
  Evidence (PMID 15233914; Homo sapiens, spinal cord; P00441:p.Gly94Ala (mutation disrupting interaction)): Familial amyotrophic lateral sclerosis (ALS)-linked mutations in the copper-zinc superoxide dismutase (SOD1) gene cause motor neuron death in about 3% of ALS cases. While the wild-type (wt) protein is anti-apoptotic, mutant SOD1 promotes apoptosis. We now demonstrate that both wt and mutant SOD1 bind the anti-apoptotic protein Bcl-2, providing evidence of a direct link between SOD1 and an apoptotic pathway. This interaction is evident in vitro and in vivo in mouse and human spinal cord. These findings provide new insights into the anti-apoptotic function of SOD1 and suggest that entrapment of Bcl-2 by large SOD1 aggregates may deplete motor neurons of this anti-apoptotic protein.
- PPP2CA (Serine/threonine-protein phosphatase 2A catalytic subunit alpha isoform) up-regulates the activity of BCL2 by dephosphorylation at Ser87 (AAAGPALsPVPPVVH).
  Evidence (PMID 15225643; Homo sapiens): The phosphorylation of Bcl-2 resulted in a reduction in anti-apoptotic function, implying that dephosphorylation promoted the anti-apoptotic activity of Bcl-2 protein in human tumor cell lines. Thus, the present findings suggest that ERK and PP2A are physiological regulators of Bcl-2 phosphorylation, and these enzymes exert an influence on the anti-apoptotic function of Bcl-2.phosphorylation of Bcl2 at Ser70 is proposed to be a dynamic process regulated by the sequential action of an agonist-activated Bcl2 kinase and PP2A.
- PPP2CB (Serine/threonine-protein phosphatase 2A catalytic subunit beta isoform) up-regulates the activity of BCL2 by dephosphorylation at Ser87 (AAAGPALsPVPPVVH).
  Evidence (PMID 15225643; Homo sapiens): The phosphorylation of Bcl-2 resulted in a reduction in anti-apoptotic function, implying that dephosphorylation promoted the anti-apoptotic activity of Bcl-2 protein in human tumor cell lines. Thus, the present findings suggest that ERK and PP2A are physiological regulators of Bcl-2 phosphorylation, and these enzymes exert an influence on the anti-apoptotic function of Bcl-2.phosphorylation of Bcl2 at Ser70 is proposed to be a dynamic process regulated by the sequential action of an agonist-activated Bcl2 kinase and PP2A.
- CDK1 (Cyclin-dependent kinase 1) up-regulates the activity of BCL2 by phosphorylation at Thr56 (FSSQPGHtPHPAASR).
  Evidence (PMID 10766756; Homo sapiens): Using synthetic peptides and mutant cell lines, we identified threonine 56, one of two consensus sites for cdc2 within the bcl-2 sequence, as a residue phosphorylated by cdc2. Mutation at threonine 56 abrogated the cell cycle inhibitory effect of bcl-2 without affecting anti-apoptotic function.Taken together, our present findings indicate that phosphorylation of bcl-2 at threonine 56 by cdc2 is required for bcl-2-mediated cell cycle inhibition, which may have some roles during mitosis in the normal cell cycle.
- ERK1/2 (protein family: MAPK3, MAPK1) stabilizes BCL2 by phosphorylation at Ser70 (RDPVARTsPLQTPAA), Ser87 (AAAGPALsPVPPVVH), Thr56 (FSSQPGHtPHPAASR), Thr74 (ARTSPLQtPAAPGAA).
  Evidence (PMID 10677502; Chlorocebus aethiops, COS cell): Erk1 and erk2 directly phosphorylate bcl2 exclusively at ser-70.
  Evidence (PMID 10669763; Homo sapiens, HeLa cell): The results of this study reveal the following novel findings: destruction of the three putative MAP kinase sites at positions 56, 74, and 87 results in ubiquitination and subsequent degradation of the protein. Progressive inactivation of these MAP kinase sites revealed that Bcl-2 stability is mainly regulated by phosphorylation at Thr74 and Ser87, with Ser87 phosphorylation playing a predominant role. TNF-α or the MAP kinase-specific inhibitor PD98059 diminishes Ser87 phosphorylation of Bcl-2 in vivo, while activated ERK2 induces phosphorylation of Bcl-2 in vivo and in vitro.
  Evidence (PMID 10669763; Homo sapiens): The results of this study reveal the following novel findings: destruction of the three putative MAP kinase sites at positions 56, 74, and 87 results in ubiquitination and subsequent degradation of the protein. Progressive inactivation of these MAP kinase sites revealed that Bcl-2 stability is mainly regulated by phosphorylation at Thr74 and Ser87.
- Gbeta (protein family: GNB5, GNB3, GNB1, GNB2, GNB4) up-regulates BCL2 by phosphorylation.
  Evidence (PMID 10669763; Homo sapiens; inferred from 70% family members): Erk1 and erk2 directly phosphorylate bcl2 exclusively at ser-70 p44mapk/extracellular signal-regulated kinase 1 (erk1) and p42 mapk/erk2 are activated by il-3, colocalize with mitochondrial bcl2, and can directly phosphorylate bcl2 on ser-70 in a stauro-resistant manner both in vitro and in vivo molecular association.
- JNK (protein family: MAPK8, MAPK9, MAPK10) up-regulates the activity of BCL2 by phosphorylation at Ser70 (RDPVARTsPLQTPAA).
  Evidence (PMID 11323415; in vitro): JNK1 directly phosphorylates Bcl2 at Ser70 in vitro and co-localizes with Bcl2 in mitochondrial membranes in vivo.
- LRRK2 (Leucine-rich repeat serine/threonine-protein kinase 2) up-regulates the activity of BCL2 by phosphorylation at Thr56 (FSSQPGHtPHPAASR).
  Evidence (PMID 25446991; Homo sapiens): Thus, we propose that Thr56 phosphorylation of Bcl-2 by LRRK2 G2019S might be a crucial step of mitochondrial disorder, which initiates the subsequent cellular damage in the context of PD relevant to G2019S. We found that LRRK2 G2019S induced loss of the MMP was recovered in both GFP-Bcl-2 and GFP-M-Bcl-2 stable cells (XREF_FIG -lower panel).
- MAPK1 (Mitogen-activated protein kinase 1) stabilizes BCL2 by phosphorylation at Thr56 (FSSQPGHtPHPAASR), Ser70 (RDPVARTsPLQTPAA), Thr74 (ARTSPLQtPAAPGAA), Ser87 (AAAGPALsPVPPVVH).
  Evidence (PMID 10669763; Homo sapiens): Phosphorylation of the map kinase sites in bcl-2, thr56, thr74, and ser87, is sufficient to inhibit tnf--induced degradation. p44mapk/extracellular signal-regulated kinase 1 (erk1) and p42 mapk/erk2 are activated by il-3, colocalize with mitochondrial bcl2, and can directly phosphorylate bcl2 on ser-70 in a stauro-resistant manner both_ in vitro_ and_ in vivo.
  Evidence (PMID 10669763; Homo sapiens, HeLa cell): In endothelial cells, tumor necrosis factor alpha (tnf-alpha) induces dephosphorylation and subsequent ubiquitin-dependent degradation of the antiapoptotic protein bcl-2. Here, we investigate the role of different putative phosphorylation sites to facilitate bcl-2 degradation
  Evidence (PMID 10669763; Homo sapiens, HeLa cell): Phosphorylation of the map kinase sites in bcl-2, thr56, thr74, and ser87, is sufficient to inhibit tnf--induced degradation.
  Evidence (PMID 10677502; Chlorocebus aethiops, COS cell): Erk1 and erk2 directly phosphorylate bcl2 exclusively at ser-70.
- MAPK3 (Mitogen-activated protein kinase 3) stabilizes BCL2 by phosphorylation at Thr56 (FSSQPGHtPHPAASR), Thr74 (ARTSPLQtPAAPGAA).
  Evidence (PMID 10669763; Homo sapiens): Phosphorylation of the map kinase sites in bcl-2, thr56, thr74, and ser87, is sufficient to inhibit tnf--induced degradation. p44mapk/extracellular signal-regulated kinase 1 (erk1) and p42 mapk/erk2 are activated by il-3, colocalize with mitochondrial bcl2, and can directly phosphorylate bcl2 on ser-70 in a stauro-resistant manner both_ in vitro_ and_ in vivo.
  Evidence (PMID 10669763; Homo sapiens): The results of this study reveal the following novel findings: destruction of the three putative MAP kinase sites at positions 56, 74, and 87 results in ubiquitination and subsequent degradation of the protein. Progressive inactivation of these MAP kinase sites revealed that Bcl-2 stability is mainly regulated by phosphorylation at Thr74 and Ser87, with Ser87 phosphorylation playing a predominant role. TNF-α or the MAP kinase-specific inhibitor PD98059 diminishes Ser87 phosphorylation of Bcl-2 in vivo, while activated ERK2 induces phosphorylation of Bcl-2 in vivo and in vitro.
- MAPK3 (Mitogen-activated protein kinase 3) up-regulates BCL2 by phosphorylation at Ser70 (RDPVARTsPLQTPAA).
  Evidence (PMID 10669763; Homo sapiens): Erk1 and erk2 directly phosphorylate bcl2 exclusively at ser-70 p44mapk/extracellular signal-regulated kinase 1 (erk1) and p42 mapk/erk2 are activated by il-3, colocalize with mitochondrial bcl2, and can directly phosphorylate bcl2 on ser-70 in a stauro-resistant manner both in vitro and in vivo molecular association.
- MAPK8 (Mitogen-activated protein kinase 8) up-regulates BCL2 by phosphorylation at Ser70 (RDPVARTsPLQTPAA).
  Evidence (PMID 10567572; Homo sapiens): G(2)/m-phase cells proved more susceptible to death signals, and phosphorylation of bcl-2 appeared to be responsible, as a ser70ala substitution restored resistance to apoptosis. We noted that ask1 and jnk1 were normally activated at g(2)/m phase, and jnk was capable of phosphorylating bcl-2..
  Evidence (PMID 18570871; Homo sapiens): Together, our findings demonstrate that jnk1-mediated multisite phosphorylation of bcl-2 stimulates starvation-induced autophagy by disrupting the bcl-2/beclin 1 complex.
- PRKCA (Protein kinase C alpha type) up-regulates BCL2 by phosphorylation at Ser70 (RDPVARTsPLQTPAA).
  Evidence (PMID 9738012; Homo sapiens, leukemia cell): Purified pkca can efficiently and directly phosphorylate bcl2 at serine 70
- CD27 (CD27 antigen) increases the expression of BCL2 by transcriptional regulation (indirect).
  Evidence (PMID 12324477; Homo sapiens): Cd40 ligation up-regulated bcl-2 and bcl-xl as much as 9.7- (p < 0.01) and 6.8-fold (p < 0.01), respectively (fig. 2, b and c). Under similar conditions, cd27 ligation also up-regulated bcl-2 and bcl-xl as much as 5.0- (p < 0.01) and 3.9-fold (p < 0.01), respectively.
- CREB1 (Cyclic AMP-responsive element-binding protein 1) increases the expression of BCL2 by transcriptional regulation (indirect).
  Evidence (PMID 8816467; Homo sapiens, B-lymphocyte, RAMOS cell): Induction of bcl-2 expression by phosphorylated CREB proteins during B-cell activation and rescue from apoptosis
  Evidence (PMID 10753867; Rattus norvegicus, PC-12 cell): Creb activity by akt signaling leads to increased bcl-2 promoter activity and cell survival.
- DOT1L (Histone-lysine N-methyltransferase, H3 lysine-79 specific) increases the expression of BCL2 by transcriptional regulation (indirect).
  Evidence (PMID 27856324; Homo sapiens): Previously, we found that MLL-AF4 binds to the BCL-2 gene and directly activates it through DOT1L recruitment and increased H3K79me2/3 levels. MLL-AF4 directly controls the active transcription of both BCL-2 and MCL-1 […]. Of all the BCL-2 family members, only BCL-2 and MCL-1 are directly activated by MLL-AF4.
- GH1 (Somatotropin) increases the expression of BCL2 by transcriptional regulation.
  Evidence (PMID 15665309; Homo sapiens, MCF-10A cell): Autocrine hGH increased the transcription and subsequent mRNA level and protein expression of c-Myc, Cyclin D1, and Bcl-2 in human mammary epithelial cells
- GLI1/GLI2 (complex: GLI1, GLI2) increases the expression of BCL2 by transcriptional regulation.
  Evidence (PMID 32766732; Homo sapiens, PANC-1 cell; GLI2 and GLI1 heterodimerize via the Zn-finger domain): GLI1 and GLI2 were shown to co-immunoprecipitate in PANC1 pancreatic cancer cells and RMS13 rhabdomyosarcoma cells. Chromatin immunoprecipitation showed that GLI1 and GLI2 occupied the same regions at the BCL2, MYCN and CCND1 promoters. Furthermore, depletion of GLI1 inhibited GLI2 occupancy at these promoters, suggesting that GLI1/GLI2 interaction is required for the recruitment of GLI2 to these sites.   RNAi knockdown of either GLI1 or GLI2 inhibited expression of many well-characterized GLI target genes (BCL2, MYCN, PTCH2, IL7 and CCND1) in PANC1 cells
- HMOX1 (Heme oxygenase 1) increases the expression of BCL2 by transcriptional regulation (indirect).
  Evidence (PMID 26722274; Homo sapiens): The results of the present study indicated that knockdown of HMOX-1 significantly enhanced doxorubicin-induced apoptosis and downregulated the expression of Bcl-2 and Bcl-xL in breast cancer cells.
- MITF (Microphthalmia-associated transcription factor) increases the expression of BCL2 by transcriptional regulation.
  Evidence (PMID 12086670): MITF directly occupies the BCL2 promoter in vivo and this suggest that BCL2 may be a direct transcriptional target of MITF
- NOTCH (protein family: NOTCH1, NOTCH2, NOTCH4, NOTCH3) increases the expression of BCL2 by transcriptional regulation (indirect).
  Evidence (PMID 16990763; Homo sapiens, T-lymphocyte): Addition of jag-1 peptide induced ikkalpha mediated nf-kappab activation, as well as increased ppargamma expression.
- NOTCH1 (Neurogenic locus notch homolog protein 1) increases the expression of BCL2 by transcriptional regulation (indirect).
  Evidence (PMID 16990763; Homo sapiens, T-lymphocyte): Other notch target genes identi__ed in the thymoma cell line were dtx1 (gene for deltex1), i__-202, i__-204, i__-d3, adam19 (meltrinb).24 a number of other genes have been reported as being notch targets, including notch1 itself,28 nrarp in xenopus embryos,29 bcl2 in thymoma cells,30 ccnd1 (gene for cyclin d1) in a kidney cell line,31 dkn1a (gene for cyclindependent kinase inhibitor 1a (p21, cip1)) in keratinocytes32 and tcf3 (gene for e2a).
- POLR1H (DNA-directed RNA polymerase I subunit RPA12) increases the expression of BCL2 by transcriptional regulation (indirect).
  Evidence (PMID 16373708; Homo sapiens): ZNRD1 could significantly up-regulate the expression of P-gp, Bcl-2, and the transcription of the MDR1 gene but not alter the expression of MDR-associated protein, glutathione S-transferase activity, or intracellular glutathione content in leukemia cells.
- RHOXF1 (Rhox homeobox family member 1) increases the expression of BCL2 by transcriptional regulation (indirect).
  Evidence (PMID 23317270): ShRNA knock down of RHOXF1 resulted in significantly decreased BCL2 expression in both cell lines but no change in CASP8 expression.
- NOXA1 (NADPH oxidase activator 1) down-regulates the activity of BCL2.
  Evidence (PMID 19879762; Homo sapiens): BH3-only proteins containing only a single BH domain and including Puma, Noxa, Bid and Bad as well as other factors are particularly important for such neutralisation, binding and regulating the anti-apoptotic Bcl-2 proteins to promote apoptosis
- NPTX1 (Neuronal pentraxin-1) down-regulates the quantity of BCL2 (indirect).
  Evidence (PMID 31113871; Homo sapiens, MHCC-97 cell, SMMC-7721 cell): We found that the protein levels of BCL2-associated agonist of cell death (BAD) and BCL2-associated X protein (BAX) were increased in NPTX1-overexpressing SMMC-7721 and MHCC-97h cells relative to control cells. In contrast, decreased levels of myeloid cell leukemia sequence 1 (Mcl-1) and B-cell lymphoma-2 (Bcl-2) were found in NPTX1-overexpressing SMMC-7721 and MHCC-97h cells relative to control
- BAX (Apoptosis regulator BAX) down-regulates the activity of BCL2 by binding.
  Evidence (PMID 8358790): Bax shows extensive amino acid homology with Bcl-2 and forms homodimers and heterodimers with Bcl-2 in vivo. When Bax predominates, programed cell death is accelerated, and the death repressor activity of Bcl-2 is countered.
- BBC3 (Bcl-2-binding component 3, isoforms 1/2) down-regulates the activity of BCL2 by binding.
  Evidence (PMID 15694340; Homo sapiens, HEK-293 cell): Only bimbh3 and bbc3 had comparable strong affinitiesfor all the prosurvival proteins. The members that promote cell survival, including mammalian bcl-2, bcl-xl,bcl-w, mcl-1, and a1.
  Evidence (PMID 11463392; Homo sapiens, U2-OS cell): Puma localizes to the mitochondria, interacts with bcl-2, and function to induce cytochrome c release
- BCL2L11 (Bcl-2-like protein 11) down-regulates the activity of BCL2 by binding.
  Evidence (PMID 15694340; Homo sapiens, HEK-293 cell): Apoptosis is initiated when Bcl-2 and its prosurvival relatives are engaged by proapoptotic BH3-only proteins via interaction of its BH3 domain with a groove on the Bcl-2-like proteins. These interactions have been considered promiscuous, but our analysis of the affinity of eight BH3 peptides for five Bcl-2-like proteins has revealed that the interactions vary over 10,000-fold in affinity, and accordingly, only certain protein pairs associate inside cells. Bim and Puma potently engaged all the prosurvival proteins comparably. Bad, however, bound tightly to Bcl-2, Bcl-xL, and Bcl-w but only weakly to A1 and not to Mcl-1.
  Evidence (PMID 18498746; Homo sapiens, HEK-293 cell): We show that mutation of the phosphorylation site Thr-112 causes decreased binding of Bim to the antiapoptotic protein Bcl2 and can increase cell survival.
- BCL2L11 (Bcl-2-like protein 11) down-regulates BCL2 by binding.
  Evidence (PMID 15694340; Homo sapiens): Bim can induce apoptosis by interacting with anti-apoptotic members of the bcl2 family, including bcl2, bcl-xl and mcl-1.. Bim binds prosurvival proteins comparably. The members that promote cell survival, including mammalian bcl-2, bcl-xl,bcl-w, mcl-1, and a1
- HRK (Activator of apoptosis harakiri) down-regulates BCL2 by binding.
  Evidence (PMID 9130713; Homo sapiens): Hrk, physically interacts with the death-repressor proteins bcl2 and bcl2l1. Hrk activates cell death at least in part by interacting with and inhibiting the protection afforded by bcl2 and bcl2l1.
- NR4A3 (Nuclear receptor subfamily 4 group A member 3) down-regulates the activity of BCL2 by binding.
  Evidence (PMID 30455429; Homo sapiens): NR4A3 physically interacted with an anti-apoptotic Bcl-2 protein hence sequestering it from blunting apoptosis.
- TP53 (Cellular tumor antigen p53) down-regulates the activity of BCL2 by binding.
  Evidence (PMID 19007744; Homo sapiens; Cytosolic p53): Mechanistic insights into the mitochondrial function of wtp53 came when it was realized that mitochondrially translocated p53 interacts directly with members of the Bcl-2 family, which are central in governing the induction of mitochondrial outer membrane permeabilization. In response to stress, wtp53 interacts with and neutralizes the anti-apoptotic members Bcl-xL and Bcl-2. This interaction stimulates MOMP and subsequent apoptosis
- 4-[4-[[2-(4-chlorophenyl)-5,5-dimethyl-1-cyclohexenyl]methyl]-1-piperazinyl]-N-[4-[[(2R)-4-(4-morpholinyl)-1-(phenylthio)butan-2-yl]amino]-3-(trifluoromethylsulfonyl)phenyl]sulfonylbenzamide (chemical) down-regulates BCL2 by chemical inhibition.
  Evidence (PMID 23336025; Homo sapiens): Bcl-2 inhibitors physically antagonize their anti-apoptotic actions to create a synergistic effect. Numerous compounds have been specifically developed or identified as bcl-2 inhibitors. These compounds include abt-737 and abt-263, obatoclax, gossypol.
  Evidence (Other; Homo sapiens; Selleck)
- ABT-737 (chemical) down-regulates BCL2 by chemical inhibition.
  Evidence (PMID 17200714; Homo sapiens, leukemia cell, B-lymphocyte, lymphoma cell): A cell-permeant compound, abt-737, binds with high affinity to bcl2, bcl2l1, and bcl2l2, antagonizes their antiapoptotic function, and induces apoptosis in select human tumor cell lines, primary patient-derived cells.
  Evidence (Other; Homo sapiens; Selleck)
- N-[4-(2-tert-butylphenyl)sulfonylphenyl]-2,3,4-trihydroxy-5-[(2-propan-2-ylphenyl)methyl]benzamide (chemical) down-regulates BCL2 by chemical inhibition.
  Evidence (Other; Homo sapiens; Selleck)
- Obatoclax (chemical) down-regulates BCL2 by chemical inhibition.
  Evidence (PMID 23336025; Homo sapiens): Bcl-2 inhibitors physically antagonize their anti-apoptotic actions to create a synergistic effect. Numerous compounds have been specifically developed or identified as bcl-2 inhibitors. These compounds include abt-737 and abt-263, obatoclax, gossypol.
- Obatoclax mesylate (chemical) down-regulates the activity of BCL2 by chemical inhibition.
  Evidence (PMID 23515850; in vitro): Obatoclax and its predecessor analogs bind to BCL-2, BCL-XL, BCL-w, BCL-B, BFL-1, and MCL-1 in vitro
- Obatoclax mesylate (chemical) down-regulates BCL2 by chemical inhibition.
  Evidence (Other; Homo sapiens; Selleck)
- gossypol (chemical) down-regulates BCL2 by chemical inhibition.
  Evidence (PMID 23336025; Homo sapiens): Bcl-2 inhibitors physically antagonize their anti-apoptotic actions to create a synergistic effect. Numerous compounds have been specifically developed or identified as bcl-2 inhibitors. These compounds include abt-737 and abt-263, obatoclax, gossypol.
- venetoclax (chemical) down-regulates the activity of BCL2 by chemical inhibition.
  Evidence (PMID 23291630; Homo sapiens): Here we report the re-engineering of navitoclax to create a highly potent, orally bioavailable and BCL-2-selective inhibitor, ABT-199. This compound inhibits the growth of BCL-2-dependent tumors in vivo and spares human platelets. These data indicate that selective pharmacological inhibition of BCL-2 shows promise for the treatment of BCL-2-dependent hematological cancers.
- PPP2R5B (Serine/threonine-protein phosphatase 2A 56 kDa regulatory subunit beta isoform) down-regulates BCL2 by dephosphorylation at Ser70 (RDPVARTsPLQTPAA).
  Evidence (PMID 18845789; Homo sapiens): Pp2a directly interacts with the bh4 domain of bcl2 as a docking site to potentially bridge pp2a to bcl2's flexible loop domain containing the target serine 70 phosphorylation site.
- CDK1 (Cyclin-dependent kinase 1) down-regulates the activity of BCL2 by phosphorylation.
  Evidence (PMID 19917720; Homo sapiens, KB-3-1 cell): Cyclin-Dependent Kinase 1-Mediated Bcl-xL/Bcl-2 Phosphorylation Acts as a Functional Link Coupling Mitotic Arrest and Apoptosis These findings suggest a model whereby a switch in the duration of CDK1 activation, from transient during mitosis to sustained during mitotic arrest, dramatically increases the extent of Bcl-xL/Bcl-2 phosphorylation, resulting in inactivation of their antiapoptotic function. Thus, phosphorylation of antiapoptotic Bcl-2 proteins acts as a sensor for CDK1 signal duration and as a functional link coupling mitotic arrest to apoptosis.
- GSK3B (Glycogen synthase kinase-3 beta) destabilizes BCL2 by phosphorylation at Ser70 (RDPVARTsPLQTPAA).
  Evidence (PMID 29107113; Homo sapiens): A previous study has demonstrated that GSK3B triggers the degradation of BCL2 by inducing phosphorylation of BCL2 at Ser70, which induced autophagy by interrupting the interaction between BECN1 and BCL2 [32].
- MAPK14 (Mitogen-activated protein kinase 14) down-regulates the activity of BCL2 by phosphorylation at Thr56 (FSSQPGHtPHPAASR), Ser87 (AAAGPALsPVPPVVH).
  Evidence (PMID 16714293; Homo sapiens): Bcl-2 phosphorylation by p38 mapkin this study, we identify, by using mass spectrometry techniques and specific anti-phosphopeptide antibodies, ser(87) and thr(56) as the bcl-2 residues phosphorylated by p38 mapk and show that phosphorylation of these residues is always associated with a decrease in the antiapoptotic potential of bcl-2 protein.
  Evidence (PMID 19336399; Homo sapiens): The protein's reduced antiapoptotic capacity was related to phosphorylation of its threonine 56 and serine 87 residues by virally activated p38mapk
- MAPK8 (Mitogen-activated protein kinase 8) down-regulates BCL2 by phosphorylation at Thr69 (SRDPVARtSPLQTPA).
  Evidence (PMID 10567572; Homo sapiens): G(2)/m-phase cells proved more susceptible to death signals, and phosphorylation of bcl-2 appeared to be responsible, as a ser70ala substitution restored resistance to apoptosis. We noted that ask1 and jnk1 were normally activated at g(2)/m phase, and jnk was capable of phosphorylating bcl-2..
  Evidence (PMID 10567572; Homo sapiens): Jnk was capable of phosphorylating bcl-2. Phosphorylation of bcl-2 inactivates the molecule
  Evidence (PMID 18570871; Homo sapiens): Together, our findings demonstrate that jnk1-mediated multisite phosphorylation of bcl-2 stimulates starvation-induced autophagy by disrupting the bcl-2/beclin 1 complex.
- MAPK8 (Mitogen-activated protein kinase 8) down-regulates the activity of BCL2 by phosphorylation at Ser87 (AAAGPALsPVPPVVH).
  Evidence (PMID 18570871; Homo sapiens): Jnk1-mediated phosphorylation of bcl-2 regulates starvation-induced autophagy.
  Evidence (PMID 10567572; Homo sapiens): Jnk1-mediated phosphorylation of bcl-2 regulates starvation-induced autophagy.
- p38 (protein family: MAPK13, MAPK12, MAPK11, MAPK14) down-regulates the activity of BCL2 by phosphorylation at Ser87 (AAAGPALsPVPPVVH).
  Evidence (PMID 19336399; Homo sapiens): The protein's reduced antiapoptotic capacity was related to phosphorylation of its threonine 56 and serine 87 residues by virally activated p38mapk
- BAD (Bcl2-associated agonist of cell death) down-regulates the activity of BCL2 by relocalization.
  Evidence (PMID 15694340; Homo sapiens, HEK-293 cell): Apoptosis is initiated when Bcl-2 and its prosurvival relatives are engaged by proapoptotic BH3-only proteins via interaction of its BH3 domain with a groove on the Bcl-2-like proteins. These interactions have been considered promiscuous, but our analysis of the affinity of eight BH3 peptides for five Bcl-2-like proteins has revealed that the interactions vary over 10,000-fold in affinity, and accordingly, only certain protein pairs associate inside cells. Bim and Puma potently engaged all the prosurvival proteins comparably. Bad, however, bound tightly to Bcl-2, Bcl-xL, and Bcl-w but only weakly to A1 and not to Mcl-1.
- FOXA1 (Hepatocyte nuclear factor 3-alpha) represses the expression of BCL2 by transcriptional regulation (indirect).
  Evidence (PMID 19127412; Homo sapiens): Foxa1 overexpression decreased the expression of bcl2, while foxa1 depletion increased the expression of bcl2
- MYCT1 (Myc target protein 1) represses the expression of BCL2 by transcriptional regulation (indirect).
  Evidence (PMID 30283340; Homo sapiens): MYCT1 overexpression significantly inhibited cell proliferation, arrested cell cycle at G0/G1 phase, and downregulated the expression of cyclins D and E. Moreover, MYCT1 overexpression triggered apoptosis in AML cells, which was accompanied by enhanced cleavage of caspase-3 and -9, upregulated expression of B-cell lymphoma 2 (Bcl-2)-associated X protein (Bax), and downregulated Bcl-2.
- RBM10 (RNA-binding protein 10) represses the expression of BCL2 by transcriptional regulation (indirect).
  Evidence (PMID 30403180; Homo sapiens): In this study, we report that RBM10 acts as a tumor suppressor in osteosarcoma via the inhibition of cell growth, cell migration and invasion and the induction of cell apoptosis by inhibiting Bcl-2, activating caspase-3, and producing TNF-α. We also found that RBM10 overexpression significantly inhibited the expression of Bcl-2 and induced the expression of caspase-3
- SMAD3 (SMAD family member 3) represses the expression of BCL2 by transcriptional regulation (indirect).
  Evidence (PMID 16766264; Homo sapiens): This protection is conferred by Smad3's ability to promote apoptosis by repressing Bcl-2 transcription in vivo through a GC-rich element in the Bcl-2 promoter.
- TP53 (Cellular tumor antigen p53) represses the expression of BCL2 by transcriptional regulation (indirect).
  Evidence (PMID 10329733): P53 suppresses the activation of the Bcl-2 promoter by the Brn-3a POU family transcription factor.